# D-lactate dehydrogenase (cytochrome)
KEGG ortholog K00102
Symbol: LDHD, dld
EC: 1.1.2.4

Reactions catalysed:
(R)-Lactate + 2 Ferricytochrome c <=> Pyruvate + 2 Ferrocytochrome c + 2 H+ (R00197)

Pathways:
Pyruvate metabolism (map00620)
Metabolic pathways (map01100)

Diseases:
Gout (H01532)

Functional classification:
Enzymes > 1. Oxidoreductases > 1.1  Acting on the CH-OH group of donors > 1.1.2  With a cytochrome as acceptor > 1.1.2.4  D-lactate dehydrogenase (cytochrome)

Genes in model organisms:
Homo sapiens (human): LDHD
Mus musculus (house mouse): Ldhd
Caenorhabditis elegans (nematode): F32D8.12
Saccharomyces cerevisiae (budding yeast): DLD1
Arabidopsis thaliana (thale cress): AT5G06580
Rattus norvegicus (rat): Ldhd
Danio rerio (zebrafish): ldhd
Oryza sativa japonica (Japanese rice): 9270233

Cross-references:
GO: 0004458

References:
Flick MJ and Konieczny SF. Identification of putative mammalian D-lactate dehydrogenase enzymes. Biochem Biophys Res Commun 295:910-6 (2002) doi:10.1016/S0006-291X(02)00768-4
